Lrrc71: innate immunity interactions
Curated in InnateDB. Organism: Mus musculus.

Complex of 291 interactors (physical association; G3bp1 rna, Mug1 rna, Sepsecs rna, Kif24 rna, Rtn3 rna, Tmem210 rna, Bpifb5 rna, Bcas1 rna, Mamld1 rna, 4933411K16Rik rna, Mfge8 rna, Tead3 rna, Cope rna, P4htm rna, Dnttip1 rna, Rab11fip2 rna, Dnajc10 rna, Src rna, Fbxo28 rna, Fstl4 rna, Mrpl15 rna, Zc3h10 rna, Mob3b rna, Mt4 rna, Bdkrb1 rna, Hmox1 rna, 6030452D12Rik rna, Ubr3 rna, Ikbke rna, Ctnna1 rna, Dcaf7 rna, Kndc1 rna, Camk1g rna, Dcaf5 rna, Hira rna, Ranbp2 rna, Kpnb1 rna, Mink1 rna, BC025446 rna, 1700019G17Rik rna, Ddx17 rna, Taar9 rna, Pgf rna, Mapk8ip2 rna, Rps2 rna, Slc25a4 rna, Chid1 rna, Slc25a1 rna, Pycrl rna, Tmprss3 rna, Gm6460 rna, Draxin rna, Tnxb rna, Fus rna, Rangap1 rna, Stk17b rna, Gtpbp6 rna, Fgfr4 rna, Miox rna, 2310061C15Rik rna, Tnrc6c rna, Nlrc5 rna, Epn1 rna, Dlst rna, Neu1 rna, Asb13 rna, Rere rna, Luc7l2 rna, Srsf1 rna, Ccnc rna, Ebf4 rna, Chd4 rna, Mknk2 rna, Hadh rna, Scarf2 rna, 2310036O22Rik rna, Acsf2 rna, Cxcr4 rna, Ddi2 rna, Mtch2 rna, Zfp692 rna, Ifngr2 rna, March6 rna, Rundc3a rna, Snhg3 rna, Kpna2 rna, Sox15 rna, BC005537 rna, Hdac10 rna, Pcsk7 rna, Npm3 rna, Pfkl rna, Gabarap rna, Serpina10 rna, Ddx51 rna, Sdk2 rna, Csnk1g2 rna, Pi4ka rna, Rnf115 rna, Sumo3 rna, Gnpat rna, Masp2 rna, Tbrg4 rna, Vamp2 rna, Sdf2l1 rna, Alg9 rna, Cth rna, Parvg rna, Tssk5 rna, Sh3rf1 rna, Zranb2 rna, Sec24c rna, Recql5 rna, Psmd6 rna, Parl rna, Rsl24d1 rna, Rnf5 rna, Mdn1 rna, Rab4b rna, Rexo1 rna, Thumpd3 rna, Atp13a2 rna, Pou2af1 rna, Timm23 rna, Chd3 rna, Tmbim6 rna, Ifrd2 rna, Srsf5 rna, Gnas rna, Smg5 rna, Hnrnpab rna, Mal rna, Pex19 rna, Srpr rna, Rnf4 rna, Olfr1163 rna, Traf2 rna, Bap1 rna, Aspa rna, Shisa5 rna, Acaca rna, Ddx50 rna, Olfr684 rna, Rbx1 rna, Coq6 rna, Dtnb rna, Eif4g1 rna, Morc2a rna, Opn5 rna, Anapc2 rna, Lrrc33 rna, Rabggtb rna, Pdia6 rna, Tcf3 rna, Glt8d1 rna, Wdr61 rna, Inhbb rna, Adnp2 rna, Ilf3 rna, Ubp1 rna, Ranbp3 rna, R3hdm1 rna, Mcm7 rna, Xrn2 rna, Hiat1 rna, Mcm4 rna, Pa2g4 rna, P2rx4 rna, Dand5 rna, Slc29a1 rna, Elovl1 rna, Ccna2 rna, Rbm38 rna, Dtymk rna, Appbp2 rna, ORF61 rna, Mef2d rna, Mkrn1 rna, Tkt rna, Ddx49 rna, Dgkz rna, Amy1 rna, Nat10 rna, Ankzf1 rna, Cabin1 rna, Ptp4a2 rna, Lactb2 rna, Pml rna, Imp3 rna, Polr2d rna, Bst2 rna, Emd rna, 2010204K13Rik rna, D4Wsu53e rna, Lrrc71 rna, Rcl1 rna, Arhgap23 rna, Ahcy rna, Bhlhe40 rna, Cyb5r1 rna, Bag3 rna, Ivns1abp rna, Lphn1 rna, Ak2 rna, Spcs3 rna, Tug1 rna, Nedd8 rna, B4galt1 rna, Pitpnm2 rna, 2410001C21Rik rna, Actc1 rna, Rasal1 rna, Rnf123 rna, TDPOZ1 rna, 1300001I01Rik rna, Xrcc6bp1 rna, Rer1 rna, Cyb5b rna, Pcnp rna, Stmn1 rna, Nup62 rna, Gna11 rna, Ncapd2 rna, Dpp7 rna, Vipas39 rna, Arfgap1 rna, Cd72 rna, Mll2 rna, Klhdc2 rna, Mll3 rna, Rmnd1 rna, 2810008D09Rik rna, Wdr77 rna, Slc35c2 rna, Tlk2 rna, Pdcd6 rna, Irf3 rna, Rgl2 rna, Rrnad1 rna, Clk1 rna, BC005624 rna, Zcchc17 rna, Fermt3 rna, Dync1li1 rna, Ing4 rna, Ace rna, Mettl22 rna, Tef rna, Dnaja3 rna, Pafah1b3 rna, Pdcd11 rna, Atp2a1 rna, Sall1 rna, Ctsa rna, Atg4d rna, Rbm6 rna, Slc25a12 rna, Psmb7 rna, Dctn2 rna, Ino80 rna, Chtop rna, Fbxl3 rna, Bmi1 rna, Csnk1d rna, Arl1 rna, Clcn4-2 rna, Tuba3a rna, Oxct1 rna, Trim25 rna, Tbc1d23 rna, Pnp rna, Mbtd1 rna, Trim11 rna, Akt3 rna, Kif1c rna, Prpsap1 rna, Smap2 rna, Larp1 rna, Olfr456 rna, Supt4h1 rna, Spata2 rna, Uhrf1bp1l rna, Sae1 rna). rna immunoprecipitation, B cell, spleen, PMID 23553835